MNXR108832: 3,5-dibromo-4-hydroxybenzonitrile aminohydrolase

Reaction: 3,5-dibromo-4-hydroxybenzoate + NH4(+) = 3,5-dibromo-4-hydroxybenzonitrile + 2 H2O
Mass and charge balanced.
Compounds:
- 3,5-dibromo-4-hydroxybenzoate (MNXM2932; chebi:57274), C7H2Br2O3, charge -2, SMILES O=C([O-])C1=CC(Br)=C([O-])C(Br)=C1
- NH4(+) (MNXM729302; chebi:28938), H4N, charge 1, SMILES [H][N+]([H])([H])[H]
- 3,5-dibromo-4-hydroxybenzonitrile (MNXM2933; chebi:58046), C7H2Br2NO, charge -1, SMILES N#CC1=CC(Br)=C([O-])C(Br)=C1
- H2O (WATER; mnx:WATER), H2O, charge 0, SMILES [H]O[H]
EC numbers: 3.5.5.6 (bromoxynil nitrilase)

The same reaction in each source database:
- KEGG R04349 (3,5-dibromo-4-hydroxybenzonitrile aminohydrolase): Bromoxynil + 2 H2O <=> 3,5-Dibromo-4-hydroxybenzoate + Ammonia
- MetaCyc 3.5.5.6-RXN: 2 H2O + 3,5-dibromo-4-hydroxybenzonitrile = ammonium + 3,5-dibromo-4-hydroxybenzoate
- Rhea 22100: 3,5-dibromo-4-hydroxybenzonitrile + 2 H2O = 3,5-dibromo-4-hydroxybenzoate + NH4(+)
- ModelSEED rxn03021 (3,5-dibromo-4-hydroxybenzonitrile aminohydrolase; R04349; bromoxynil nitrilase): 2 H2O + Bromoxynil = NH3 + 3,5-Dibromo-4-hydroxybenzoate
- ModelSEED rxn40927: 2 H2O + Bromoxynil = 3,5-Dibromo-4-hydroxybenzoate + NH4+
